Hexachlorocyclohexane
Oncorhynchus mykiss, Comparative Toxicogenomics Database, MeSH D001556

Hexachlorocyclohexane results in increased expression of mRNA:
- ESR1 (PMID 8800639)

Interactions in context:
- afimoxifene inhibits the reaction [Hexachlorocyclohexane results in increased expression of ESR1 mRNA] (PMID 8800639)
- Hexachlorocyclohexane binds to and results in increased activity of ESR1 protein (PMID 9460653)
- ICI 164384 inhibits the reaction [Hexachlorocyclohexane results in increased expression of ESR1 mRNA] (PMID 8800639)
